Hoxd3 (MGI:MGI:96207)
GO-CAM causal activity model. Organism: Mus musculus.

Annotated activities:
- Hoxd3 acts causally upstream of or within anterior/posterior pattern specification (occurs in basioccipital bone) [genetic interaction: PMID 9441667]
- Hoxd3 acts causally upstream of or within glossopharyngeal nerve morphogenesis [genetic interaction: PMID 9441667]
- Hoxd3 acts causally upstream of or within anterior/posterior pattern specification (occurs in cricoid cartilage) [genetic interaction: PMID 9441667]
- Hoxd3 acts causally upstream of or within cartilage development (results in development of thyroid cartilage) [genetic interaction: PMID 9441667]
- Hoxd3 acts causally upstream of or within cartilage development (results in development of cricoid cartilage) [genetic interaction: PMID 9441667]
- Hoxd3 acts causally upstream of or within anterior/posterior pattern specification (occurs in axial skeleton cervical region) [genetic interaction: PMID 7913519]
- Hoxd3 acts causally upstream of or within positive regulation of neuron differentiation [genetic interaction: PMID 18164701]
- Hoxd3 acts causally upstream of or within anterior/posterior pattern specification (occurs in supraoccipital bone) [genetic interaction: PMID 9441667]
- Hoxd3 acts causally upstream of or within anterior/posterior pattern specification (occurs in thyroid cartilage) [genetic interaction: PMID 9441667]
- Hoxd3 acts causally upstream of or within cartilage development (results in development of hyoid) [genetic interaction: PMID 9441667]
- Hoxd3 acts causally upstream of or within anterior/posterior pattern specification (occurs in C2 vertebra) [genetic interaction: PMID 9441667]
- Hoxd3 acts causally upstream of or within thyroid gland development (results in development of thyroid gland lobe) [genetic interaction: PMID 9520319]
- Hoxd3 acts causally upstream of or within anterior/posterior pattern specification (occurs in hyoid) [genetic interaction: PMID 9441667]
- Hoxd3 acts causally upstream of or within anterior/posterior pattern specification (occurs in C1 vertebra) [genetic interaction: PMID 9441667]
- Hoxd3 acts causally upstream of or within anterior/posterior pattern specification (occurs in exoccipital bone) [genetic interaction: PMID 9441667]
- Hoxd3 acts causally upstream of or within anterior/posterior pattern specification (occurs in cervical vertebra) [genetic interaction: PMID 9441667]
- Hoxd3 acts causally upstream of or within embryonic skeletal system morphogenesis [genetic interaction: PMID 7913519]